Pathway: CDP-diacylglycerol biosynthesis
Organism: Mycoplasmoides pneumoniae (strain ATCC 29342 / M129 / Subtype 1) (Mycoplasma pneumoniae)

Class: Phospholipid metabolism

Sub-pathway: CDP-diacylglycerol from sn-glycerol 3-phosphate
Step 2 of 3: Probable 1-acyl-sn-glycerol-3-phosphate acyltransferase, gene plsC (MPN_299), UniProt P75479, EC 2.3.1.51
  a 1-acyl-sn-glycero-3-phosphate + an acyl-CoA = a 1,2-diacyl-sn-glycero-3-phosphate + CoA [RHEA:19709]
Step 3 of 3: Putative phosphatidate cytidylyltransferase, gene cdsA (MPN_637), UniProt P75160, EC 2.7.7.41
  a 1,2-diacyl-sn-glycero-3-phosphate + CTP + H(+) => a CDP-1,2-diacyl-sn-glycerol + diphosphate [RHEA:16229]
  Location: Cell membrane; Multi-pass membrane protein
  Evidence for the pathway: by similarity
